Solute carrier family 22
Organism: Homo sapiens
Source: HGNC, mainclass

Members (27):
SLC22A1, SLC22A10, SLC22A11, SLC22A12, SLC22A13, SLC22A14, SLC22A15, SLC22A16, SLC22A17, SLC22A2, SLC22A20P, SLC22A23, SLC22A24, SLC22A25, SLC22A3, SLC22A31, SLC22A4, SLC22A5, SLC22A6, SLC22A7, SLC22A8, SLC22A9, SV2A, SV2B, SV2C, SVOP, SVOPL